Organism: Homo sapiens
Source: OmniPath curated transcription factor targets

Targets, with the resources that list them (2):
- HEBP1 (heme binding protein 1): KEGG
- NFE2L2 (NFE2 like bZIP transcription factor 2): KEGG

Transcription factor: GFER (growth factor, augmenter of liver regeneration)
